Pathway figure: Research progress of signaling pathways of the natural substances intervene dyslipidemia (Review)
Paper: Research progress of signaling pathways of the natural substances intervene dyslipidemia (Review). Ningning Cao, et al. Exp Ther Med. 2022 Aug;24(2):494. PMC9257764, F1
Candidate Homo sapiens genes, from OCR of the figure and alias matching: ACOX1, ACOX2, ACOX3, ACOXL, CYP7A1, PPARA, PPARD, PPARG, CPT1A, CPT2, CHPT1, RXRA, RXRB, RXRG, NR1H3, ABCA1

Caption: PPAR signaling pathway in dyslipidemia. PPAR regulates lipid metabolism by promoting the expression or activity of CYP7A1, ACOX, CPT1 and ABCA1. The blue arrow represents fatty acids obtained from dietary intake or the breakdown of adipose tissue. The green arrows represent stimulatory modifications. Dashed lines indicate various types of PPAR. The figure was generated using Adobe Illustrator CC version 23.0 (Adobe Systems, Inc.). RXR, retinoid X receptor; PPAR, peroxisome proliferator-activated receptor; LXRα, liver X receptor α; CYP7A1, cholesterol 7 α-hydroxylase; ACOX, acyl-CoA oxidase; CPT1, carnitine palmitoyl transferase 1; ABCA1, ATP-binding cassette transporter A1; PPRE, peroxisome proliferator response element.
